usp5 (ZFIN:ZDB-GENE-040426-2584)
GO-CAM causal activity model. Organism: Danio rerio.

Annotated activities:
- usp5 acts causally upstream of or within cranial skeletal system development [PMID 28450118]
- usp5 acts causally upstream of or within dorsal/ventral pattern formation [PMID 20040115]